A human gene variant entry

[Variations]
- mutations; OmimVar: 608111

[Networks]
- Interstrand crosslink repair (nt06508)

[Diseases]
- Fanconi anemia (H00238)

The variant described above: FANCL mutation
KEGG variant 55120v1, Homo sapiens
Type: Loss of function
Gene: FANCL  FA complementation group L

[References]
- Vetro A et al. Loss-of-Function FANCL Mutations Associate with Severe Fanconi Anemia Overlapping the VACTERL Association. Hum Mutat 36:562-8 (2015) doi:10.1002/humu.22784
